Curated chemical-gene interactions, Comparative Toxicogenomics Database
Organism: Mus musculus

The compound results in increased expression of protein:
- Irak3 (PMID 28213090)

The compound results in increased expression of:
- Nfe2l2 (PMID 23341968)

Interactions in context:
- the compound inhibits the reaction [Carbon Tetrachloride results in decreased expression of CAT mRNA] (PMID 23341968)
- the compound inhibits the reaction [diosbulbin B results in increased activity of GPT protein] (PMID 36807597)
- the compound inhibits the reaction [Carbon Tetrachloride results in decreased expression of GPX2 mRNA] (PMID 23341968)
- the compound inhibits the reaction [lipopolysaccharide, E coli O55-B5 results in increased expression of IL1B mRNA] (PMID 23373965)
- the compound inhibits the reaction [lipopolysaccharide, E coli O55-B5 results in increased expression of IL6 mRNA] (PMID 23373965)
- the compound inhibits the reaction [[lipopolysaccharide, Escherichia coli O111 B4 co-treated with Galactosamine] promotes the reaction [TRAF6 protein binds to IRAK1 protein]] (PMID 28213090)
- [the compound co-treated with lipopolysaccharide, Escherichia coli O111 B4] results in increased expression of IRAK3 mRNA (PMID 28213090)
- IRAK3 protein promotes the reaction [the compound inhibits the reaction [lipopolysaccharide, Escherichia coli O111 B4 results in increased secretion of TNF protein]] (PMID 28213090)
- the compound inhibits the reaction [lipopolysaccharide, Escherichia coli O111 B4 results in increased expression of [TLR4 protein binds to LY96 protein]] (PMID 28213090)
- the compound inhibits the reaction [lipopolysaccharide, E coli O55-B5 results in increased phosphorylation of MAPK1 protein] (PMID 23373965)
- the compound inhibits the reaction [lipopolysaccharide, E coli O55-B5 results in increased phosphorylation of MAPK3 protein] (PMID 23373965)
- the compound inhibits the reaction [diosbulbin B results in increased activity of MPO protein] (PMID 36807597)
- the compound inhibits the reaction [Carbon Tetrachloride affects the localization of NFE2L2 protein] (PMID 23341968)
- [the compound results in increased expression of NFE2L2] which results in decreased susceptibility to Carbon Tetrachloride (PMID 23341968)
- the compound inhibits the reaction [lipopolysaccharide, E coli O55-B5 results in increased phosphorylation of and affects the localization of NFKBIA protein] (PMID 23373965)
- the compound inhibits the reaction [[lipopolysaccharide, Escherichia coli O111 B4 co-treated with Galactosamine] results in increased phosphorylation of NFKBIA protein] (PMID 28213090)
- the compound inhibits the reaction [lipopolysaccharide, E coli O55-B5 results in increased expression of NOS2 protein] (PMID 23373965)
- the compound inhibits the reaction [lipopolysaccharide, E coli O55-B5 affects the localization of RELA protein] (PMID 23373965)
- the compound inhibits the reaction [Carbon Tetrachloride results in decreased expression of SOD3 mRNA] (PMID 23341968)
- the compound inhibits the reaction [[lipopolysaccharide, Escherichia coli O111 B4 co-treated with Galactosamine] results in increased expression of and results in increased secretion of TNF protein] (PMID 28213090)
- the compound inhibits the reaction [[lipopolysaccharide, Escherichia coli O111 B4 co-treated with Galactosamine] results in increased expression of TNF mRNA] (PMID 28213090)
- the compound inhibits the reaction [lipopolysaccharide, Escherichia coli O111 B4 results in increased secretion of TNF protein] (PMID 28213090)

Effects on cell and tissue processes:
- the compound inhibits the reaction [[diosbulbin B affects glutathione metabolic process] which results in decreased abundance of Glutathione], in Liver (PMID 36807597)
- the compound inhibits the reaction [diosbulbin B results in increased L-aspartate:2-oxoglutarate aminotransferase activity], in Serum (PMID 36807597)
- the compound inhibits the reaction [diosbulbin B results in increased leukocyte migration involved in inflammatory response], in Liver (PMID 36807597)
- the compound inhibits the reaction [diosbulbin B results in increased necrotic cell death], in Liver (PMID 36807597)
- the compound inhibits the reaction [lipopolysaccharide, Escherichia coli O111 B4 results in increased positive regulation of DNA-binding transcription factor activity], in RAW 264.7 Cells (PMID 28213090)
- IRAK3 protein promotes the reaction [the compound inhibits the reaction [lipopolysaccharide, Escherichia coli O111 B4 results in increased positive regulation of DNA-binding transcription factor activity]], in RAW 264.7 Cells (PMID 28213090)
- the compound inhibits the reaction [lipopolysaccharide, Escherichia coli O111 B4 results in increased positive regulation of NF-kappaB transcription factor activity], in RAW 264.7 Cells (PMID 28213090)
- IRAK3 protein promotes the reaction [the compound inhibits the reaction [lipopolysaccharide, Escherichia coli O111 B4 results in increased positive regulation of NF-kappaB transcription factor activity]], in RAW 264.7 Cells (PMID 28213090)
- the compound inhibits the reaction [[lipopolysaccharide, Escherichia coli O111 B4 co-treated with Galactosamine] results in increased positive regulation of p38MAPK cascade], in Liver (PMID 28213090)

Compound: Glycyrrhetinic Acid (MeSH D006034)
